Curated chemical-gene interactions, Comparative Toxicogenomics Database
Organism: Homo sapiens

Effects on cell and tissue processes:
- the compound results in decreased cell population proliferation, in Bone and Bones, Cells, Cultured (PMID 3873510)
- the compound results in increased cell population proliferation, in Bone and Bones, Cells, Cultured (PMID 3873510)

Compound: 1,25,26-trihydroxyvitamin D3 (MeSH C030049)
